IKZF1 (Homo sapiens): relations recorded in Comparative Toxicogenomics Database
This database curates links between chemicals and genes. Its gene-to-gene pairs are inferred by rule, often only because both genes are linked to the same chemical, so the cited papers may not show a direct effect.

IKZF1 has its expression controlled by AHR [PMID 35687267].
IKZF1 is affected by 4,4'-sulfonyldiphenol [PMID 31601247]; 4,5,6,7-TETRABROMOBENZOTRIAZOLE [PMID 20708675]; 8-Br-cAMP [PMID 22079614]; CGP 52608 [PMID 28238834]; Indeno[1,2,3-cd]pyrene [PMID 35687267]; L-ascorbic acid [PMID 17664058]; acrylamide [PMID 20708675]; aflatoxin B1 [PMID 28458013]; all-trans-retinoic acid [PMID 15498508]; azoxystrobin [PMID 33512557]; benzo[a]pyrene [PMID 20064835, 27901495, 30157460]; bortezomib [PMID 20977926]; cadmium atom [PMID 35301059]; calcitriol [PMID 26485663]; deguelin [PMID 33512557]; dexamethasone [PMID 29928335]; ethyl methanesulfonate [PMID 23649840]; formaldehyde [PMID 23649840]; methyl methanesulfonate [PMID 23649840]; methylmercury chloride [PMID 28001369]; nickel atom [PMID 24768652, 25583101]; paracetamol [PMID 26690555]; picoxystrobin [PMID 33512557]; pomalidomide [PMID 29928335]; protein kinase inhibitor [PMID 28003376].
IKZF1 is affected by pyrimidifen [PMID 33512557]; rotenone [PMID 33512557]; sodium arsenite [PMID 21925251]; succimer [PMID 26378955]; tamibarotene [PMID 15498508]; tebufenpyrad [PMID 33512557]; thifluzamide [PMID 33512557]; thimerosal [PMID 27188386]; valproic acid [PMID 24935251, 28001369, 29154799].
IKZF1 is in a complex with RORA.